A KEGG ortholog group

[Pathways]
- NOD-like receptor signaling pathway (map04621)
- Toxoplasmosis (map05145)

[Diseases]
- Crohn disease (H00286)
- Tuberculosis (H00342)
- Inflammatory bowel disease (IBD) (H01227)

Name of this ortholog: immunity-related GTPase family M protein
KEGG ortholog K14139
Symbol: IRGM, LRG47
EC: 3.6.5.-

[Genes in model organisms]
- Homo sapiens (human): IRGM
- Mus musculus (house mouse): Irgm1, Irgm2
- Rattus norvegicus (rat): Irgm2, Irgm

[References]
- Bekpen C et al. The interferon-inducible p47 (IRG) GTPases in vertebrates: loss of the cell autonomous resistance mechanism in the human lineage. Genome Biol 6:R92 (2005) doi:10.1186/gb-2005-6-11-r92
- Bekpen C et al. Death and resurrection of the human IRGM gene. PLoS Genet 5:e1000403 (2009) doi:10.1371/journal.pgen.1000403
